# C1x-C4a:N1y+*-*+O4a:C1x-C1b; C1y-C1y:*-*:C1x+C5a+N1y-C1x+C8y+N1y; C5a-C8y:O5a+*-*+N4x:C1y+C8y-C1y+C8y; C8x-C1x:*-*:C8x+C8y-C1x+C8y; C8x-C1x:N5x+*-*+N1y:C8x-C1x; N1y-N1y:C1x+*-*+C1x:C1x+C1y-C1x+C1y; N5x-N4x:C8x+*-*+C8y:C8y-C8y; O5a-O4a:C5a+*-*+C4a:*-*
KEGG reaction class RC02291 (atom-type changes at the reaction centre, the different atoms and the matched atoms)

Substrate-product pairs:
Cinchoninone / Corynantheal

Reactions:
Corynantheal <=> Cinchoninone (R08491)
